Echinatin suppresses esophageal cancer tumor growth and invasion through inducing AKT/mTOR-dependent autophagy and apoptosis
Echinatin suppresses esophageal cancer tumor growth and invasion through inducing AKT/mTOR-dependent autophagy and apoptosis. Pan Hong, et al. Cell Death Dis. 2020 Jul;11(7):524. PMC7354992, F7

Activation of AKT/mTOR signaling inhibits autophagy to regulate the balance between proliferation and apoptosis in ESCC cells, while echinatin induces cell autophagy and apoptosis via inhibiting AKT/mTOR pathway, leading to the suppression of cell growth and tumorigensis.
